Organism: Escherichia coli K-12
EC: 2.-.-.-

Function
Involved in transferase activity, transferring glycosyl groups. Heptose transfer to the lipopolysaccharide core. It transfers the innnermost heptose to [4'-P](3-deoxy-D-manno- octulosonic acid)2-IVA.

Reactions catalysed
(KDO)2-lipid A + ADP-L-glycero-β-D-manno-heptose => Hydrogen Ion + Adenosine diphosphate + heptosyl-Kdo2-lipid A

Enzyme or complex: ADP-heptose:LPS heptosyltransferase I (Lipopolysaccharide heptosyltransferase 1, rfaC, UniProt P24173)